Curated chemical-gene interactions, Comparative Toxicogenomics Database (part 1 of 2)
Organism: Homo sapiens

The compound results in increased expression of mRNA:
- ALPL, ENPP1, PHEX (PMID 18500657)
- FGF23 (PMID 15542045)

The compound results in increased activity of protein:
- ALPL, ENPP1 (PMID 18500657)

The compound results in increased expression of protein:
- RUNX2, SP7 (PMID 35780740)

Interactions in context:
- [Ascorbic Acid co-treated with the compound co-treated with Dexamethasone co-treated with INS protein] results in increased expression of ABCA1 mRNA (PMID 25932594)
- [Bexarotene co-treated with [Ascorbic Acid co-treated with the compound co-treated with Dexamethasone co-treated with INS protein]] results in increased expression of ABCA1 protein (PMID 25932594)
- [diazepinylbenzoic acid co-treated with [Ascorbic Acid co-treated with the compound co-treated with Dexamethasone co-treated with INS protein]] results in decreased expression of ABCA1 mRNA (PMID 25932594)
- diazepinylbenzoic acid inhibits the reaction [[LG 100268 co-treated with [Ascorbic Acid co-treated with the compound co-treated with Dexamethasone co-treated with INS protein]] results in increased expression of ABCA1 mRNA] (PMID 25932594)
- diazepinylbenzoic acid inhibits the reaction [[tributyltin co-treated with [Ascorbic Acid co-treated with the compound co-treated with Dexamethasone co-treated with INS protein]] results in increased expression of ABCA1 mRNA] (PMID 25932594)
- [LG 100268 co-treated with [Ascorbic Acid co-treated with the compound co-treated with Dexamethasone co-treated with INS protein]] results in increased expression of ABCA1 mRNA (PMID 25932594)
- [Rosiglitazone co-treated with [Ascorbic Acid co-treated with the compound co-treated with Dexamethasone co-treated with INS protein]] results in increased expression of ABCA1 protein (PMID 25932594)
- [T0901317 co-treated with [Ascorbic Acid co-treated with the compound co-treated with Dexamethasone co-treated with INS protein]] results in increased expression of ABCA1 mRNA (PMID 25932594)
- [tributyltin co-treated with [Ascorbic Acid co-treated with the compound co-treated with Dexamethasone co-treated with INS protein]] results in increased expression of ABCA1 mRNA (PMID 25932594)
- [tributyltin co-treated with [Ascorbic Acid co-treated with the compound co-treated with Dexamethasone co-treated with INS protein]] results in increased expression of ABCA1 protein (PMID 25932594)
- [Dexamethasone co-treated with ascorbate-2-phosphate co-treated with the compound] results in increased phosphorylation of AKT1 protein (PMID 23111315)
- dorsomorphin inhibits the reaction [[Dexamethasone co-treated with ascorbate-2-phosphate co-treated with the compound] results in increased phosphorylation of AKT1 protein] (PMID 23111315)
- ALPL protein results in increased hydrolysis of the compound (PMID 18500657)
- [ALPL protein results in increased hydrolysis of the compound] which results in increased abundance of Phosphates (PMID 18500657)
- [Ascorbic Acid co-treated with the compound co-treated with Dexamethasone] results in increased expression of ALPL mRNA (PMID 26424790)
- cordycepin inhibits the reaction [pyrrolidine dithiocarbamic acid inhibits the reaction [[Dexamethasone co-treated with ascorbate-2-phosphate co-treated with the compound] results in increased activity of ALPL protein]] (PMID 34575692)
- [Dexamethasone co-treated with ascorbate-2-phosphate co-treated with the compound] results in increased activity of ALPL protein (PMID 34575692)
- EZH2 protein inhibits the reaction [[Ascorbic Acid co-treated with the compound co-treated with Dexamethasone] results in increased expression of ALPL mRNA] (PMID 26424790)
- Levamisole inhibits the reaction [the compound results in increased activity of ALPL protein] (PMID 18500657)
- Levamisole inhibits the reaction [the compound results in increased expression of ALPL mRNA] (PMID 18500657)
- pyrrolidine dithiocarbamic acid inhibits the reaction [[Dexamethasone co-treated with ascorbate-2-phosphate co-treated with the compound] results in increased activity of ALPL protein] (PMID 34575692)
- [Ascorbic Acid co-treated with the compound co-treated with Dexamethasone] results in decreased expression of ATAD2 mRNA (PMID 26424790)
- [Ascorbic Acid co-treated with the compound co-treated with Dexamethasone] results in increased expression of ATAD2B mRNA (PMID 26424790)
- [Dexamethasone co-treated with ascorbate-2-phosphate co-treated with the compound] results in increased expression of BECN1 protein (PMID 23111315)
- Ammonium Chloride inhibits the reaction [[Dexamethasone co-treated with ascorbate-2-phosphate co-treated with the compound] results in increased expression of BGLAP mRNA] (PMID 23111315)
- [Ascorbic Acid co-treated with the compound co-treated with Dexamethasone co-treated with INS protein] results in increased expression of BGLAP mRNA (PMID 25932594)
- bafilomycin A1 inhibits the reaction [[Dexamethasone co-treated with ascorbate-2-phosphate co-treated with the compound] results in increased expression of BGLAP mRNA] (PMID 23111315)
- Bexarotene inhibits the reaction [[Ascorbic Acid co-treated with the compound co-treated with Dexamethasone co-treated with INS protein] results in increased expression of BGLAP mRNA] (PMID 25932594)
- Chloroquine inhibits the reaction [[Dexamethasone co-treated with ascorbate-2-phosphate co-treated with the compound] results in increased expression of BGLAP mRNA] (PMID 23111315)
- [Cholecalciferol co-treated with the compound co-treated with Ascorbic Acid] results in increased expression of BGLAP protein (PMID 17692823)
- cordycepin inhibits the reaction [pyrrolidine dithiocarbamic acid inhibits the reaction [[Dexamethasone co-treated with ascorbate-2-phosphate co-treated with the compound] results in increased expression of BGLAP mRNA]] (PMID 34575692)
- [Dexamethasone co-treated with ascorbate-2-phosphate co-treated with the compound] results in increased expression of BGLAP mRNA (PMID 23111315, 34575692)
- dorsomorphin inhibits the reaction [[Dexamethasone co-treated with ascorbate-2-phosphate co-treated with the compound] results in increased expression of BGLAP mRNA] (PMID 23111315)
- pyrrolidine dithiocarbamic acid inhibits the reaction [[Dexamethasone co-treated with ascorbate-2-phosphate co-treated with the compound] results in increased expression of BGLAP mRNA] (PMID 34575692)
- Rosiglitazone inhibits the reaction [[Ascorbic Acid co-treated with the compound co-treated with Dexamethasone co-treated with INS protein] results in increased expression of BGLAP mRNA] (PMID 25932594)
- [Rutin co-treated with Dexamethasone co-treated with ascorbate-2-phosphate co-treated with the compound] results in increased secretion of BGLAP protein (PMID 34562440)
- Sirolimus inhibits the reaction [[Dexamethasone co-treated with ascorbate-2-phosphate co-treated with the compound] results in increased expression of BGLAP mRNA] (PMID 23111315)
- tributyltin inhibits the reaction [[Ascorbic Acid co-treated with the compound co-treated with Dexamethasone co-treated with INS protein] results in increased expression of BGLAP mRNA] (PMID 25932594)
- [Dexamethasone co-treated with ascorbate-2-phosphate co-treated with the compound co-treated with Cholecalciferol] results in increased expression of BMP2 mRNA (PMID 22940495)
- [Dexamethasone co-treated with ascorbate-2-phosphate co-treated with the compound] results in increased expression of BMP2 mRNA (PMID 23111315)
- MAP1LC3B protein affects the reaction [[Dexamethasone co-treated with ascorbate-2-phosphate co-treated with the compound] results in increased expression of BMP2 mRNA] (PMID 23111315)
- PARG mRNA promotes the reaction [[Dexamethasone co-treated with ascorbate-2-phosphate co-treated with the compound co-treated with Cholecalciferol] results in increased expression of BMP2 mRNA] (PMID 22940495)
- Sirolimus inhibits the reaction [[Dexamethasone co-treated with ascorbate-2-phosphate co-treated with the compound] results in increased expression of BMP2 mRNA] (PMID 23111315)
- [Ascorbic Acid co-treated with the compound co-treated with Dexamethasone co-treated with INS protein] results in increased expression of CEBPA mRNA (PMID 25932594)
- [Ascorbic Acid co-treated with the compound co-treated with Dexamethasone] results in decreased expression of CHAF1B mRNA (PMID 26424790)
- cordycepin inhibits the reaction [pyrrolidine dithiocarbamic acid inhibits the reaction [[Dexamethasone co-treated with ascorbate-2-phosphate co-treated with the compound] results in increased expression of COL1A1 mRNA]] (PMID 34575692)
- [Dexamethasone co-treated with ascorbate-2-phosphate co-treated with the compound] results in increased expression of COL1A1 mRNA (PMID 34575692)
- pyrrolidine dithiocarbamic acid inhibits the reaction [[Dexamethasone co-treated with ascorbate-2-phosphate co-treated with the compound] results in increased expression of COL1A1 mRNA] (PMID 34575692)
- [Rutin co-treated with Dexamethasone co-treated with ascorbate-2-phosphate co-treated with the compound] results in increased expression of COL1A1 mRNA (PMID 34562440)
- [Dexamethasone co-treated with the compound co-treated with ascorbate-2-phosphate] results in increased expression of CTNNB1 mRNA (PMID 35738543)
- lead nitrate inhibits the reaction [[Dexamethasone co-treated with the compound co-treated with ascorbate-2-phosphate] results in increased expression of CTNNB1 mRNA] (PMID 35738543)
- [Ascorbic Acid co-treated with the compound co-treated with Dexamethasone co-treated with INS protein] results in increased expression of DMP1 mRNA (PMID 25932594)
- Bexarotene inhibits the reaction [[Ascorbic Acid co-treated with the compound co-treated with Dexamethasone co-treated with INS protein] results in increased expression of DMP1 mRNA] (PMID 25932594)
- [Dexamethasone co-treated with the compound co-treated with ascorbate-2-phosphate] results in increased expression of DMP1 mRNA (PMID 35738543)
- lead nitrate inhibits the reaction [[Dexamethasone co-treated with the compound co-treated with ascorbate-2-phosphate] results in increased expression of DMP1 mRNA] (PMID 35738543)
- Rosiglitazone inhibits the reaction [[Ascorbic Acid co-treated with the compound co-treated with Dexamethasone co-treated with INS protein] results in increased expression of DMP1 mRNA] (PMID 25932594)
- tributyltin inhibits the reaction [[Ascorbic Acid co-treated with the compound co-treated with Dexamethasone co-treated with INS protein] results in increased expression of DMP1 mRNA] (PMID 25932594)
- [Ascorbic Acid co-treated with the compound co-treated with Dexamethasone] results in decreased expression of DPF1 mRNA (PMID 26424790)
- [Dexamethasone co-treated with the compound co-treated with ascorbate-2-phosphate] results in increased expression of DSPP mRNA (PMID 35738543)
- lead nitrate inhibits the reaction [[Dexamethasone co-treated with the compound co-treated with ascorbate-2-phosphate] results in increased expression of DSPP mRNA] (PMID 35738543)
- Levamisole inhibits the reaction [the compound results in increased activity of ENPP1 protein] (PMID 18500657)
- Levamisole inhibits the reaction [the compound results in increased expression of ENPP1 mRNA] (PMID 18500657)
- [Ascorbic Acid co-treated with the compound co-treated with Dexamethasone] results in increased expression of EZH1 mRNA (PMID 26424790)
- [Ascorbic Acid co-treated with the compound co-treated with Dexamethasone] results in decreased expression of EZH2 mRNA (PMID 26424790)
- [Ascorbic Acid co-treated with the compound co-treated with Dexamethasone] results in decreased expression of EZH2 protein (PMID 26424790)
- EZH2 protein inhibits the reaction [[Ascorbic Acid co-treated with the compound co-treated with Dexamethasone] results in increased expression of RUNX2 mRNA] (PMID 26424790)
- EZH2 protein inhibits the reaction [[Ascorbic Acid co-treated with the compound co-treated with Dexamethasone] results in increased expression of SATB2 mRNA] (PMID 26424790)
- EZH2 protein inhibits the reaction [[Ascorbic Acid co-treated with the compound co-treated with Dexamethasone] results in increased expression of TNFRSF11B mRNA] (PMID 26424790)
- [Ascorbic Acid co-treated with the compound co-treated with Dexamethasone co-treated with INS protein] results in increased expression of FABP4 mRNA (PMID 25932594)
- [Ascorbic Acid co-treated with the compound co-treated with Dexamethasone] results in decreased expression of FANCL mRNA (PMID 26424790)
- [Ascorbic Acid co-treated with the compound co-treated with Dexamethasone] results in decreased expression of H2AX mRNA (PMID 26424790)
- [Ascorbic Acid co-treated with the compound co-treated with Dexamethasone] results in decreased expression of HELLS mRNA (PMID 26424790)
- [Ascorbic Acid co-treated with the compound co-treated with Dexamethasone] results in decreased expression of HMGB1 mRNA (PMID 26424790)
- [Ascorbic Acid co-treated with the compound co-treated with Dexamethasone] results in decreased expression of HMGB2 mRNA (PMID 26424790)
- [Ascorbic Acid co-treated with the compound co-treated with Dexamethasone co-treated with INS protein] results in increased expression of NR1H3 mRNA (PMID 25932594)
- [Ascorbic Acid co-treated with the compound co-treated with Dexamethasone co-treated with INS protein] results in increased expression of PLIN1 mRNA (PMID 25932594)
- [Ascorbic Acid co-treated with the compound co-treated with Dexamethasone co-treated with INS protein] results in increased expression of PPARG mRNA (PMID 25932594)
- [Ascorbic Acid co-treated with the compound co-treated with Dexamethasone co-treated with INS protein] results in increased expression of SP7 mRNA (PMID 25932594)
- [Ascorbic Acid co-treated with the compound co-treated with Dexamethasone co-treated with INS protein] results in increased expression of SREBF1 mRNA (PMID 25932594)
- Bexarotene inhibits the reaction [[Ascorbic Acid co-treated with the compound co-treated with Dexamethasone co-treated with INS protein] results in increased expression of SP7 mRNA] (PMID 25932594)
- Bexarotene promotes the reaction [[Ascorbic Acid co-treated with the compound co-treated with Dexamethasone co-treated with INS protein] results in increased expression of NR1H3 mRNA] (PMID 25932594)
- Bexarotene promotes the reaction [[Ascorbic Acid co-treated with the compound co-treated with Dexamethasone co-treated with INS protein] results in increased expression of SREBF1 mRNA] (PMID 25932594)
- Rosiglitazone inhibits the reaction [[Ascorbic Acid co-treated with the compound co-treated with Dexamethasone co-treated with INS protein] results in increased expression of SP7 mRNA] (PMID 25932594)
- Rosiglitazone promotes the reaction [[Ascorbic Acid co-treated with the compound co-treated with Dexamethasone co-treated with INS protein] results in increased expression of NR1H3 mRNA] (PMID 25932594)
- Rosiglitazone promotes the reaction [[Ascorbic Acid co-treated with the compound co-treated with Dexamethasone co-treated with INS protein] results in increased expression of SREBF1 mRNA] (PMID 25932594)
- tributyltin inhibits the reaction [[Ascorbic Acid co-treated with the compound co-treated with Dexamethasone co-treated with INS protein] results in increased expression of SP7 mRNA] (PMID 25932594)
- tributyltin promotes the reaction [[Ascorbic Acid co-treated with the compound co-treated with Dexamethasone co-treated with INS protein] results in increased expression of NR1H3 mRNA] (PMID 25932594)
- tributyltin promotes the reaction [[Ascorbic Acid co-treated with the compound co-treated with Dexamethasone co-treated with INS protein] results in increased expression of SREBF1 mRNA] (PMID 25932594)
- MAP1LC3B protein affects the reaction [[Dexamethasone co-treated with ascorbate-2-phosphate co-treated with the compound] results in increased expression of RUNX2 mRNA] (PMID 23111315)
- [Dexamethasone co-treated with ascorbate-2-phosphate co-treated with the compound] affects the phosphorylation of MTOR protein (PMID 23111315)
- dorsomorphin inhibits the reaction [[Dexamethasone co-treated with ascorbate-2-phosphate co-treated with the compound] affects the phosphorylation of MTOR protein] (PMID 23111315)
- MTOR protein affects the reaction [[Dexamethasone co-treated with ascorbate-2-phosphate co-treated with the compound] affects the phosphorylation of RPS6KB1 protein] (PMID 23111315)
- Sirolimus inhibits the reaction [[Dexamethasone co-treated with ascorbate-2-phosphate co-treated with the compound] affects the phosphorylation of MTOR protein] (PMID 23111315)
- [Ascorbic Acid co-treated with the compound co-treated with Dexamethasone] results in decreased expression of NSD2 mRNA (PMID 26424790)
- PARG mRNA inhibits the reaction [[Dexamethasone co-treated with ascorbate-2-phosphate co-treated with the compound co-treated with Cholecalciferol] results in increased expression of PARP1 protein] (PMID 22940495)
- PARG mRNA inhibits the reaction [[Dexamethasone co-treated with ascorbate-2-phosphate co-treated with the compound co-treated with Cholecalciferol] results in increased expression of SPP1 mRNA] (PMID 22940495)
- PARG mRNA promotes the reaction [[Dexamethasone co-treated with ascorbate-2-phosphate co-treated with the compound co-treated with Cholecalciferol] results in increased expression of RUNX2 mRNA] (PMID 22940495)
- [Dexamethasone co-treated with ascorbate-2-phosphate co-treated with the compound co-treated with Cholecalciferol] results in increased expression of PARP1 protein modified form (PMID 22940495)
- PARP1 mRNA promotes the reaction [[Dexamethasone co-treated with ascorbate-2-phosphate co-treated with the compound co-treated with Cholecalciferol] results in increased expression of RUNX2 mRNA] (PMID 22940495)
- Foscarnet inhibits the reaction [the compound results in increased expression of PHEX mRNA] (PMID 18500657)
- Levamisole inhibits the reaction [the compound results in increased expression of PHEX mRNA] (PMID 18500657)
- [Ascorbic Acid co-treated with the compound co-treated with Dexamethasone] results in increased expression of PHF2 mRNA (PMID 26424790)
- [Dexamethasone co-treated with ascorbate-2-phosphate co-treated with the compound] affects the phosphorylation of RPS6KB1 protein (PMID 23111315)
- dorsomorphin inhibits the reaction [[Dexamethasone co-treated with ascorbate-2-phosphate co-treated with the compound] affects the phosphorylation of RPS6KB1 protein] (PMID 23111315)
- Sirolimus inhibits the reaction [[Dexamethasone co-treated with ascorbate-2-phosphate co-treated with the compound] affects the phosphorylation of RPS6KB1 protein] (PMID 23111315)
- [Dexamethasone co-treated with ascorbate-2-phosphate co-treated with the compound] results in increased phosphorylation of RPTOR protein (PMID 23111315)
- Ammonium Chloride inhibits the reaction [[Dexamethasone co-treated with ascorbate-2-phosphate co-treated with the compound] results in increased expression of RUNX2 mRNA] (PMID 23111315)
- [Ascorbic Acid co-treated with the compound co-treated with Dexamethasone] results in increased expression of RUNX2 mRNA (PMID 26424790)
- bafilomycin A1 inhibits the reaction [[Dexamethasone co-treated with ascorbate-2-phosphate co-treated with the compound] results in increased expression of RUNX2 mRNA] (PMID 23111315)
- bisphenol A inhibits the reaction [the compound results in increased expression of RUNX2 protein] (PMID 35780740)
- Chloroquine inhibits the reaction [[Dexamethasone co-treated with ascorbate-2-phosphate co-treated with the compound] results in increased expression of RUNX2 mRNA] (PMID 23111315)
- [Cholecalciferol co-treated with the compound co-treated with Ascorbic Acid] results in increased expression of RUNX2 mRNA (PMID 17692823)
- cordycepin inhibits the reaction [pyrrolidine dithiocarbamic acid inhibits the reaction [[Dexamethasone co-treated with ascorbate-2-phosphate co-treated with the compound] results in increased expression of RUNX2 mRNA]] (PMID 34575692)
- [Dexamethasone co-treated with ascorbate-2-phosphate co-treated with the compound co-treated with Cholecalciferol] results in increased expression of RUNX2 mRNA (PMID 22940495)
- [Dexamethasone co-treated with ascorbate-2-phosphate co-treated with the compound] results in increased expression of RUNX2 mRNA (PMID 23111315, 34575692)
- [Dexamethasone co-treated with the compound co-treated with ascorbate-2-phosphate] results in increased expression of RUNX2 mRNA (PMID 35738543)
- dorsomorphin inhibits the reaction [[Dexamethasone co-treated with ascorbate-2-phosphate co-treated with the compound] results in increased expression of RUNX2 mRNA] (PMID 23111315)
- lead nitrate inhibits the reaction [[Dexamethasone co-treated with the compound co-treated with ascorbate-2-phosphate] results in increased expression of RUNX2 mRNA] (PMID 35738543)
- pyrrolidine dithiocarbamic acid inhibits the reaction [[Dexamethasone co-treated with ascorbate-2-phosphate co-treated with the compound] results in increased expression of RUNX2 mRNA] (PMID 34575692)
- [Rutin co-treated with Dexamethasone co-treated with ascorbate-2-phosphate co-treated with the compound] results in increased expression of RUNX2 mRNA (PMID 34562440)
- Sirolimus inhibits the reaction [[Dexamethasone co-treated with ascorbate-2-phosphate co-treated with the compound] results in increased expression of RUNX2 mRNA] (PMID 23111315)
- [Ascorbic Acid co-treated with the compound co-treated with Dexamethasone] results in increased expression of SATB2 mRNA (PMID 26424790)
- [Ascorbic Acid co-treated with the compound co-treated with Dexamethasone] results in decreased expression of SOX9 mRNA (PMID 26424790)
- bisphenol A inhibits the reaction [the compound results in increased expression of SP7 protein] (PMID 35780740)
- cordycepin inhibits the reaction [pyrrolidine dithiocarbamic acid inhibits the reaction [[Dexamethasone co-treated with ascorbate-2-phosphate co-treated with the compound] results in increased expression of SP7 mRNA]] (PMID 34575692)
- [Dexamethasone co-treated with ascorbate-2-phosphate co-treated with the compound co-treated with Cholecalciferol] results in increased expression of SP7 mRNA (PMID 22940495)
- [Dexamethasone co-treated with ascorbate-2-phosphate co-treated with the compound] results in increased expression of SP7 mRNA (PMID 34575692)
- pyrrolidine dithiocarbamic acid inhibits the reaction [[Dexamethasone co-treated with ascorbate-2-phosphate co-treated with the compound] results in increased expression of SP7 mRNA] (PMID 34575692)
- [Cholecalciferol co-treated with the compound co-treated with Ascorbic Acid] results in increased expression of SPARC protein (PMID 17692823)
- [Cholecalciferol co-treated with the compound co-treated with Ascorbic Acid] results in increased expression of SPP1 protein (PMID 17692823)
- [Dexamethasone co-treated with ascorbate-2-phosphate co-treated with the compound co-treated with Cholecalciferol] results in increased expression of SPP1 mRNA (PMID 22940495)
- [Dexamethasone co-treated with ascorbate-2-phosphate co-treated with the compound] affects the expression of SQSTM1 protein (PMID 23111315)
- [Ascorbic Acid co-treated with the compound co-treated with Dexamethasone] results in decreased expression of SUV39H1 mRNA (PMID 26424790)
- [Ascorbic Acid co-treated with the compound co-treated with Dexamethasone] results in decreased expression of SUV39H2 mRNA (PMID 26424790)
- [Cholecalciferol co-treated with the compound co-treated with Ascorbic Acid] results in increased expression of TAFAZZIN mRNA (PMID 17692823)
- [Ascorbic Acid co-treated with the compound co-treated with Dexamethasone] results in decreased expression of TCF19 mRNA (PMID 26424790)
- [Ascorbic Acid co-treated with the compound co-treated with Dexamethasone] results in increased expression of TCF20 mRNA (PMID 26424790)
- [Ascorbic Acid co-treated with the compound co-treated with Dexamethasone] results in increased expression of TNFRSF11B mRNA (PMID 26424790)
- [Ascorbic Acid co-treated with the compound co-treated with Dexamethasone] results in decreased expression of UHRF1 mRNA (PMID 26424790)
- [Ascorbic Acid co-treated with the compound co-treated with Dexamethasone] results in increased expression of UHRF2 mRNA (PMID 26424790)
- [Dexamethasone co-treated with the compound] results in increased expression of VCL protein (PMID 28975700)
- Hydroxychloroquine inhibits the reaction [[Dexamethasone co-treated with the compound] results in increased expression of VCL protein] (PMID 28975700)
- [Dexamethasone co-treated with the compound co-treated with ascorbate-2-phosphate] results in increased expression of WNT1 mRNA (PMID 35738543)
- lead nitrate inhibits the reaction [[Dexamethasone co-treated with the compound co-treated with ascorbate-2-phosphate] results in increased expression of WNT1 mRNA] (PMID 35738543)

Effects on cell and tissue processes:
- Ammonium Chloride inhibits the reaction [[Dexamethasone co-treated with ascorbate-2-phosphate co-treated with the compound] results in increased alkaline phosphatase activity], in Dental Pulp, Mesenchymal Stem Cells, Cells, Cultured (PMID 23111315)
- Ammonium Chloride inhibits the reaction [[[Dexamethasone co-treated with ascorbate-2-phosphate co-treated with the compound] results in increased osteoblast differentiation] which results in increased alkaline phosphatase activity], in Dental Pulp, Mesenchymal Stem Cells, Cells, Cultured (PMID 23111315)
- bafilomycin A1 inhibits the reaction [[Dexamethasone co-treated with ascorbate-2-phosphate co-treated with the compound] results in increased alkaline phosphatase activity], in Dental Pulp, Mesenchymal Stem Cells, Cells, Cultured (PMID 23111315)
- bafilomycin A1 inhibits the reaction [[[Dexamethasone co-treated with ascorbate-2-phosphate co-treated with the compound] results in increased osteoblast differentiation] which results in increased alkaline phosphatase activity], in Dental Pulp, Mesenchymal Stem Cells, Cells, Cultured (PMID 23111315)
- the compound results in increased alkaline phosphatase activity, in Bone and Bones, Cell Line, Tumor (PMID 35780740)
- bisphenol A inhibits the reaction [the compound results in increased alkaline phosphatase activity], in Bone and Bones, Cell Line, Tumor (PMID 35780740)
- Chloroquine inhibits the reaction [[Dexamethasone co-treated with ascorbate-2-phosphate co-treated with the compound] results in increased alkaline phosphatase activity], in Dental Pulp, Mesenchymal Stem Cells, Cells, Cultured (PMID 23111315)
- Chloroquine inhibits the reaction [[[Dexamethasone co-treated with ascorbate-2-phosphate co-treated with the compound] results in increased osteoblast differentiation] which results in increased alkaline phosphatase activity], in Dental Pulp, Mesenchymal Stem Cells, Cells, Cultured (PMID 23111315)
- [Dexamethasone co-treated with ascorbate-2-phosphate co-treated with the compound] results in increased alkaline phosphatase activity, in Dental Pulp, Mesenchymal Stem Cells, Cells, Cultured (PMID 23111315)
- [[Dexamethasone co-treated with ascorbate-2-phosphate co-treated with the compound] results in increased osteoblast differentiation] which results in increased alkaline phosphatase activity, in Dental Pulp, Mesenchymal Stem Cells, Cells, Cultured (PMID 23111315)
- [[Dexamethasone co-treated with the compound co-treated with Ascorbic Acid] results in increased ossification] which results in increased alkaline phosphatase activity, in Bone and Bones, Mesenchymal Stem Cells, Cells, Cultured (PMID 34020675)
- [[Dexamethasone co-treated with the compound] results in increased osteoblast differentiation] which results in increased alkaline phosphatase activity, in Mesenchymal Stem Cells, Cells, Cultured (PMID 28975700)
- dorsomorphin inhibits the reaction [[Dexamethasone co-treated with ascorbate-2-phosphate co-treated with the compound] results in increased alkaline phosphatase activity], in Dental Pulp, Mesenchymal Stem Cells, Cells, Cultured (PMID 23111315)
- dorsomorphin inhibits the reaction [[[Dexamethasone co-treated with ascorbate-2-phosphate co-treated with the compound] results in increased osteoblast differentiation] which results in increased alkaline phosphatase activity], in Dental Pulp, Mesenchymal Stem Cells, Cells, Cultured (PMID 23111315)
- [Hydroxychloroquine co-treated with Simvastatin] inhibits the reaction [[[Dexamethasone co-treated with the compound] results in increased osteoblast differentiation] which results in increased alkaline phosphatase activity], in Mesenchymal Stem Cells, Cells, Cultured (PMID 28975700)
- Hydroxychloroquine inhibits the reaction [[[Dexamethasone co-treated with the compound] results in increased osteoblast differentiation] which results in increased alkaline phosphatase activity], in Mesenchymal Stem Cells, Cells, Cultured (PMID 28975700)
- MAP1LC3B protein affects the reaction [[Dexamethasone co-treated with ascorbate-2-phosphate co-treated with the compound] results in increased alkaline phosphatase activity], in Dental Pulp, Mesenchymal Stem Cells, Cells, Cultured (PMID 23111315)
- MAP1LC3B protein affects the reaction [[[Dexamethasone co-treated with ascorbate-2-phosphate co-treated with the compound] results in increased osteoblast differentiation] which results in increased alkaline phosphatase activity], in Dental Pulp, Mesenchymal Stem Cells, Cells, Cultured (PMID 23111315)
- MTOR protein affects the reaction [[Dexamethasone co-treated with ascorbate-2-phosphate co-treated with the compound] results in increased alkaline phosphatase activity], in Dental Pulp, Mesenchymal Stem Cells, Cells, Cultured (PMID 23111315)
- MTOR protein affects the reaction [[[Dexamethasone co-treated with ascorbate-2-phosphate co-treated with the compound] results in increased osteoblast differentiation] which results in increased alkaline phosphatase activity], in Dental Pulp, Mesenchymal Stem Cells, Cells, Cultured (PMID 23111315)

Compound: beta-glycerophosphoric acid (MeSH C031463)
